Automatic matches of the figure's words to Homo sapiens gene names (unchecked): SUFU, GLI3, GLI2, SMO, PTCH1, BCL2, GLI1, MYC, HES1, PDGFRA, LRP6, LRP5, RHOA, CTNNB1, DAAM1, PTK7, AXIN2, PLCB1

Caption: Signaling systems anchored at cilia. Schematic representation of cilia-based signaling components of the Hedgehog (A), Notch (B), WNT (C; canonical Wnt signaling right of dotted line, non-canonical Wnt signaling left of dotted line), and PDGFRa (D) signaling systems.A. HH ligands bind to the Patched (PTCH1) receptor, which is localized to the ciliary membrane. In the absence of HH binding, PTCH1 and G-protein-coupled receptor 161 (GPR161) provide repressive signals that sequester a second protein, Smoothened (SMO) in intracellular vesicles outside the cilium. HH binding causes PTCH1 to be trafficked out of cilia, allowing SMO to translocate into the cilia, where it activates GLI effectors, which translocate to the nucleus and trigger transcription of GLI-targeted genes.B. Notch pathway signaling requires cleavage of ligand-bound, activated Notch by the γ-secretase complex, localized proximal to the basal body; this releases an intracellular domain (NICD), which translocates to the nucleus as part of the CSL transcription factor complex, and induces MYC, CCND3, HES1 and other genes.C. In the absence of Wnt ligand, the β-catenin destruction complex (DC), composed of axin, APC, PP2A, glycogen GSK3 and CK1α, efficiently promotes β-catenin degradation by proteasome. In the canonical Wnt pathway, a Wnt ligand (e.g. WNT1–3, 8a, 8b, 10a, and 10b: blue oval) binds to Frizzled (FZ) and low-density lipoprotein receptor-related protein 5 or 6 (LRP5/6) which recruit Dishevelled (DVL) and the DC. This association inactivates the DC, allowing β-catenin to translocate to the nucleus to induce transcription of target genes (indicated by red arrows). The ciliary protein inversin/NPHP2 (INV) regulates proteasomal degradation of DVL, and hence influences accumulation of β-catenin. In the non-canonical pathway, distinct WNT ligands (e.g. WNT4, 5a, 5b, 6, 7a, 7b, and 11; blue circle) bind FZ, but INV here acts to promote DVL recruitment and activation of JNK and RHOA, regulating planar cell polarity (PCP) (indicated by blue arrows).D. PDGF-AA ligand binds to cilia-localized PDGFRα receptors. Downstream activation of the MEK1/2 and AKT effectors is mediated proximal to the basal body, and results in transcription of pro-proliferative genes including STATs, c-Fos, and c-Jun.
Paper: Ciliary signaling in cancer. Hanqing Liu, et al. Nat Rev Cancer. 2018 Aug;18(8):511-524. PMC6448793, F3
Pathway figure: Ciliary signaling systems within tumors
